SynGO synapse annotation of Clta
GO-CAM causal activity model. Organism: Rattus norvegicus.
Rationale: The authors purify synaptic fractions (synaptosomes) from rat brain. They then isolate clathrin-coated vesicles (CCVs) from the synaptic fractions. They demonstrate that the vast majority of CCVs purified in this way are from the presysnapse and contain synaptic vesicles as their major cargo. Western blot reveals the enrichment of clathrin light chain A in these fractions (upper band in figure 5). 6/12/2017 Pim - The authors show that the isolated vesicles have many hall mark components of SVs, but lack certain others. The CCVs therefore represent endocytosed/recycled SVs after release.. Experimental description: In the abstract, "...purified nerve terminals obtained from rat brain..."
Gene products: Clta

Annotated activities:
1. activity of Clta [PMID 1325974]
   occurs in: synaptic vesicle membrane (part of brain) [PMID 1325974]